SEED subsystem: At2g25870

HYPOTHESIS: Arabidopsis At2g25870 protein and it's counterparts in other plants (e.g. GRMZM5G873594 in Maize) appear to be fusions of two domains, both of which have clear homologs in bacteria (including in E.coli and B.subtilis), namely YbeY (UPF0054) and YidA, which occur as stand alone proteins. They are currently annotated in this database as follows:

-- Metal-dependent hydrolase YbeY, involved in rRNA and/or ribosome maturation and assembly
-- Promiscuous sugar phosphatase YidA, haloacid dehalogenase-like phosphatase family

The YbeY (UPF0054) protein family was recently shown to be involved in rRNA maturation (PMID: 20807199). Deletion of the Escherichia coli homologue causes serious defects that affect ribosome activity, translational fidelity and ribosome assembly (PMID: 20807199, PMID:20639334). However, expression pattern of the Arabidopsis protein and fusion (and coexpression) partners of YbeY(UPF0054) in plants and Desulfobacterales (see green tab "Illustrations") seem to contradict this finding and possibly point to a putative role in metabolite repair, salvage or detoxification. Possibly - of some compounds of pyridoxine metabolism (just a hypothesis!)

OBSERVATIONS

1. In several species of Desulfobacterales YbeY(UPF0054) homologs are fused with Pyridoxine 5'-phosphate synthase (e.g. fig|177439.6.peg.1732, fig|589865.3.peg.1963)

2. In plants YbeY homolog is fused with a putative HAD-like phosphatase domain, homologous to bacterial YidA family. In EC YidA was shown to be a promiscuous sugar phosphatase with erythrose-4-phosphate being it's preferred substrate (Kuznetsova et al., 2006).

3. The YidA family is closely related to (but distinct from) the Cof phosphatase family. In EC Cof protein was identified as HMP-PP hydrolase // pyridoxal phosphatase. It was detected in a genetic screen for thiamin metabolic genes (PMID:15292217) and also analyzed by (Kuznetsova et al., 2006).

4. In Arabidopsis At2g25870 shows constant expression under nearly all conditions and development stages tested, with a notable exception of mature pollen, where the abundance of its mRNA is increased 5-fold. This is contrary to what could be expected for a protein required for optimal ribosome activity.

5. Gene co-expression in Arabidopsis -
Ribosomal proteins do NOT appear to be highly correlated in expression with At2g25870. Indeed, At2g40010 (60S acidic ribosomal protein RPP0A) and At1g07210 (30S ribosomal protein S18 family) are ranked as #53 and #109 respectively (out of ~300 co-expressed genes reported by ATTED). The following proteins are on top of this list:
0.72 At3g55400 OVA1 (OVULE ABORTION 1)
0.70 At3g25470 bacterial hemolysin-related
0.58 At2g30320 tRNA pseudouridine synthase family protein
0.59 At3g58830 haloacid dehalogenase (HAD) superfamily protein
0.54 At5g47435 formyltetrahydrofolate deformylase, putative
0.51 At2g30160 mitochondrial substrate carrier family protein

6. Experimentally confirmed targeting of the Arabidopsis protein to plastids does not contradict the proposed involvement of this [YbeY + YidA] fused protein in repair, salvage or detoxification of an unknown pyridoxine-related metabolite

REFERENCES

Mol Microbiol. 2010 Oct;78(2):506-18.
Role of Escherichia coli YbeY, a highly conserved protein, in rRNA processing.
Davies BW, Köhrer C, Jacob AI, Simmons LA, Zhu J, Aleman LM, Rajbhandary UL, Walker GC.

The UPF0054 protein family is highly conserved with homologues present in nearly every sequenced bacterium. In some bacteria, the respective gene is essential, while in others its loss results in a highly pleiotropic phenotype. Despite detailed structural studies, a cellular role for this protein family has remained unknown. We report here that deletion of the Escherichia coli homologue, YbeY, causes striking defects that affect ribosome activity, translational fidelity and ribosome assembly. Mapping of 16S, 23S and 5S rRNA termini reveals that YbeY influences the maturation of all three rRNAs, with a particularly strong effect on maturation at both the 5'- and 3'-ends of 16S rRNA as well as maturation of the 5'-termini of 23S and 5S rRNAs. Furthermore, we demonstrate strong genetic interactions between ybeY and rnc (encoding RNase III), ybeY and rnr (encoding RNase R), and ybeY and pnp (encoding PNPase), further suggesting a role for YbeY in rRNA maturation. Mutation of highly conserved amino acids in YbeY, allowed the identification of two residues (H114, R59) that were found to have a significant effect in vivo. We discuss the implications of these findings for rRNA maturation and ribosome assembly in bacteria. PMID: 20807199

J Bacteriol. 2010 Sep;192(18):4592-6. Epub 2010 Jul 16.
The heat shock protein YbeY is required for optimal activity of the 30S ribosomal subunit.
Rasouly A, Davidovich C, Ron EZ.

The highly conserved bacterial ybeY gene is a heat shock gene whose function is not fully understood. Previously, we showed that the YbeY protein is involved in protein synthesis, as Escherichia coli mutants with ybeY deleted exhibit severe translational defects in vivo. Here we show that the in vitro activity of the translation machinery of ybeY deletion mutants is significantly lower than that of the wild type. We also show that the lower efficiency of the translation machinery is due to impaired 30S small ribosomal subunits. PMID:20639334